Organism: Drosophila melanogaster
Source: FlyPhoneDB

Ligand -> receptor pairs (+ joins subunits):
- NT1 -> Tl
- spz -> Tl
- spz5 -> Tl
- NT1 -> Toll-7
- spz -> Toll-7
- spz5 -> Toll-7

Ligand-side genes: NT1 (Neurotrophin 1); spz (Protein spaetzle); spz5 (Protein spaetzle 5)
Receptor genes: Tl (Protein toll); Toll-7 (Toll-like receptor 7)

Signalling family: Toll signaling pathway